Organism: Pseudomonas aeruginosa PAO1
Location: Cytoplasmic
General function: biosynthetic process
Specific function: catalytic activity

## Gene Ontology
Function: catalytic activity
Process: biosynthetic process

Protein: hypothetical protein (PA4716)